gip (ZFIN:ZDB-GENE-070720-10)
Organism: Danio rerio
Type: Gene Ontology causal activity model

Annotated activities:
- gip has glucagon receptor binding [direct assay: PMID 19793957]
- gip acts causally upstream of or within response to starvation [direct assay: PMID 19793957]